Possible Homo sapiens genes, matched automatically to the figure's text: TNF, DKK1, CTNNB1, IDO1, TAM, CCL4, PAK4, CTLA4, TLR4, TLR2, NLRP3

Caption: (a) Aberrant Wnt/β-catenin pathway induced by periodontitis and its plausible mechanisms in tumorigenesis and resistance to immune checkpoint blockers (b) aberrant Wnt/β-catenin pathway on CAR-T cell therapy (c) inflammasome-mediated altered efficacy of immune checkpoint blockers induced by periodontitis. (Original image created using canva software)
Paper: CTLA-4 and targeted immunotherapy—a key link in the systemic influence of periodontitis: a mini review. Abirami Thanigaimalai, et al. Front Dent Med. 2025 Nov 27;6(NA). PMC12696161, F2
Pathway figure: CTLA-4 and targeted immunotherapy—a key link in the systemic influence of periodontitis: a mini review
